Tissue‐specific regulation of polyol pathway and its metabolic cascade to diabetic neuropathy
Mechanism of diabetic neuropathy: Where are we now and where to go?. Soroku Yagihashi, et al. J Diabetes Investig. 2011 Jan 24;2(1):18-32. PMC4008011, F3

Tissue‐specific regulation of polyol pathway and its metabolic cascade to diabetic neuropathy. Major regulating enzymes of the polyol pathway are differentially expressed in the epineurial artery and endoneurial tissues. Aldose reductase (AR) is strongly expressed in both the endoneurium and the wall of the epineurial artery, whereas expression of sorbitol dehydrogenase (SDH) is equivocal in the endoneurium, but clearly positive for the wall of the epineurial artery (see , with kind permission from Springer Science + Business Media: Virchows Arch, Vol. 439, 2001, page 48. Enhanced in situ expression of aldose reductase in peripheral nerve and renal glomeruli in diabetic patients; Kasajima H, Yamagishi SI, Sugai S, Yagihashi N, Yagihashi S, ). Hence, hyperglycemia in nerve tissues exerts conversion from glucose to sorbitol by AR, thereby causing the depletion of reduced glutathione (GSH) and nitric oxide (NO) consequent from the overconsumption of nicotinamide adenine di‐nucleotide phosphate (NADPH). Concurrently, intracellular myo‐inositol is depleted to cause phosphatidylinositol (PI) depletion, which further suppresses diacylglycerol (DAG) production and finally protein kinase C (PKC) activity. As a consequence, Na,K‐ATPase activity will be reduced to result in functional and structural changes of neuropathy. In contrast, the second portion of the polyol pathway regulated by SDH is activated in the vascular wall in the hyperglycemic condition. As a result of redox changes of NAD/NADH, conversion from glyceraldehyde‐3‐phosphate (Glycer‐3P) to phosphatidic acid will be promoted. Then enhanced synthesis of DAG results in increased PKC activity. In our studies, major isoforms that underwent changes in the diabetic condition are PKCα in the nerve and PKCβ in the epineurial artery ().

Automatic matches of the figure's words to Homo sapiens gene names (unchecked): AR, SARDH, SDHB, SORD, SDS, DECR1, PRRT2, PRKCA, PRKCB, PRKCD, PRKCE, PRKCG, PRKCH, PRKCI, PRKCQ, PRKCZ, PRKD3, ATP1A1, ATP1A2, ATP1A3, ATP1A4, ATP1B1, ATP1B2, ATP1B3, ATP1B4
